# fructose-bisphosphate aldolase, class I
KEGG ortholog K01623
Symbol: ALDO
EC: 4.1.2.13

[Reactions catalysed]
- D-Fructose 1,6-bisphosphate <=> Glycerone phosphate + D-Glyceraldehyde 3-phosphate (R01068)
- beta-D-Fructose 1,6-bisphosphate <=> Glycerone phosphate + D-Glyceraldehyde 3-phosphate (R01070)
- Sedoheptulose 1,7-bisphosphate <=> Glycerone phosphate + D-Erythrose 4-phosphate (R01829)
- D-Fructose 1-phosphate <=> Glycerone phosphate + D-Glyceraldehyde (R02568)

[Pathways]
- Glycolysis / Gluconeogenesis (map00010)
- Pentose phosphate pathway (map00030)
- Fructose and mannose metabolism (map00051)
- Methane metabolism (map00680)
- Carbon fixation in photosynthetic organisms (map00710)
- Metabolic pathways (map01100)
- Biosynthesis of secondary metabolites (map01110)
- Microbial metabolism in diverse environments (map01120)
- Carbon metabolism (map01200)
- Biosynthesis of amino acids (map01230)
- HIF-1 signaling pathway (map04066)

[Modules]
- Glycolysis (Embden-Meyerhof pathway), glucose => pyruvate (M00001)
- Gluconeogenesis, oxaloacetate => fructose-6P (M00003)
- Reductive pentose phosphate cycle (Calvin cycle) (M00165)

[Diseases]
- Glycogen storage disease (H00069)
- Hereditary fructose intolerance (H00071)
- Muscle glycogen storage disease (H01762)
- Glycogen storage disease type XII (H01952)

[Functional classification]
- KEGG Orthology (KO) > Brite Hierarchies > Protein families: genetic information processing > Membrane trafficking
- KEGG Orthology (KO) > Brite Hierarchies > Protein families: genetic information processing > Chromosome and associated proteins
- KEGG Orthology (KO) > Brite Hierarchies > Protein families: signaling and cellular processes > Exosome
- Enzymes > 4. Lyases > 4.1  Carbon-carbon lyases > 4.1.2  Aldehyde-lyases > 4.1.2.13  fructose-bisphosphate aldolase
- Membrane trafficking > Autophagy > Chaperone mediated autophagy (CMA) > Selective cargos
- Chromosome and associated proteins > Eukaryotic type > Centrosome formation proteins > Other centrosome associated proteins
- Exosome > Exosomal proteins > Proteins found in most exosomes

[Genes in model organisms]
- Homo sapiens (human): ALDOA, ALDOB, ALDOC
- Mus musculus (house mouse): Aldoa, Aldoc, Aldob, Aldoart1, Aldoart2
- Drosophila melanogaster (fruit fly): Ald2, Ald1
- Caenorhabditis elegans (nematode): aldo-2, aldo-1
- Arabidopsis thaliana (thale cress): PDE345, FBA1, FBA6, FBA8, FBA7, FBA5, FBA2, FBA4
- Rattus norvegicus (rat): Aldoa, Aldob, Aldoc, Aldoart2
- Danio rerio (zebrafish): aldob, aldoaa, aldocb, aldoab, aldoca
- Oryza sativa japonica (Japanese rice): FBA2, AldC-1, 4326074, FBA1, 4341496, 4344545, ALDP
- Synechocystis sp. PCC 6803: fda

[Cross-references]
- COG: COG3588
- GO: 0004332

[References]
- Sakakibara M et al. Nucleotide sequence of a cDNA clone for human aldolase: a messenger RNA in the liver. Biochem Biophys Res Commun 131:413-20 (1985) PMID:3840020
- Oeffner F et al. Novel interaction partners of Bardet-Biedl syndrome proteins. Cell Motil Cytoskeleton 65:143-55 (2008) doi:10.1002/cm.20250
